Organism: Staphylococcus aureus (strain MSSA476)

Member: Transketolase, gene tkt (SAS1282), UniProt Q6G9L6, EC 2.2.1.1
  D-sedoheptulose 7-phosphate + D-glyceraldehyde 3-phosphate = aldehydo-D-ribose 5-phosphate + D-xylulose 5-phosphate [RHEA:10508]
  Cofactors: Mg(2+), Ca(2+), Mn(2+), Co(2+), thiamine diphosphate
  Evidence for the pathway: curator inference

Pathway: Calvin cycle (carbohydrate biosynthesis) in Staphylococcus aureus (strain MSSA476).
